Organism: Alcanivorax borkumensis (strain ATCC 700651 / DSM 11573 / NCIMB 13689 / SK2)

Sub-pathway: phosphatidylethanolamine from CDP-diacylglycerol
Step 2 of 2: Phosphatidylserine decarboxylase proenzyme, gene psd (ABO_2213), UniProt Q0VMD7, EC 4.1.1.65
  a 1,2-diacyl-sn-glycero-3-phospho-L-serine + H(+) = a 1,2-diacyl-sn-glycero-3-phosphoethanolamine + CO2 [RHEA:20828]
  Cofactors: pyruvate
  Location: Cell membrane; Peripheral membrane protein
  Evidence for the pathway: by sequence model

Pathway: phosphatidylethanolamine biosynthesis (phospholipid metabolism) in Alcanivorax borkumensis (strain ATCC 700651 / DSM 11573 / NCIMB 13689 / SK2).
